Leucyl-tRNA synthetase, mitochondrial (NAM2, YLR382C, UniProt P11325); also called Leucine--tRNA ligase, LeuRS

Organism: Saccharomyces cerevisiae S288C
EC: 6.1.1.4
Location: Mitochondrion matrix
General function: Involved in nucleotide binding
Specific function: ATP + L-leucine + tRNA(Leu) = AMP + diphosphate + L-leucyl-tRNA(Leu)

Reactions:
L-Leucine + Adenosine triphosphate + tRNA(Leu) => Adenosine monophosphate + Pyrophosphate + Leu-tRNA(Leu)

Pathways:
Valine, leucine and isoleucine biosynthesis (ec00290)

Metabolites:
Adenosine monophosphate; Adenosine triphosphate; Pyrophosphate; L-Leucine

Gene Ontology:
Component: cell part; intracellular part; cytoplasm
Function: catalytic activity; aminoacyl-tRNA ligase activity; nucleotide binding; ligase activity; binding; nucleoside binding; purine nucleoside binding; adenyl nucleotide binding; leucine-tRNA ligase activity; adenyl ribonucleotide binding; ATP binding; ligase activity, forming carbon-oxygen bonds; ligase activity, forming aminoacyl-tRNA and related compounds
Process: metabolic process; macromolecule metabolic process; cellular macromolecule metabolic process; RNA metabolic process; ncRNA metabolic process; biosynthetic process; tRNA metabolic process; tRNA aminoacylation; tRNA aminoacylation for protein translation; macromolecule biosynthetic process; cellular macromolecule biosynthetic process; translation; leucyl-tRNA aminoacylation

References:
PMID 2826465, PMID 3034607, PMID 9169871, PMID 1990003, PMID 14562106